RPG1 (SGD:S000000283)
Organism: Saccharomyces cerevisiae S288C
Type: Gene Ontology causal activity model

Annotated activities:
- CPX-1831 has mRNA 5'-UTR binding [direct assay: PMID 39626887]
- RPG1 has mRNA binding [high throughput direct assay: PMID 23222640]
- RPG1 acts in translational initiation [direct assay: PMID 9671501]
- RPG1 acts in translation reinitiation [mutant phenotype: PMID 20679478]
- RPG1 has translation initiation factor activity [direct assay: PMID 9671501]
Other statements:
- RPG1 (located in cytoplasm) [high throughput direct assay: PMID 11914276]
- RPG1 (located in cytoplasmic stress granule) [direct assay: PMID 19470581]
- RPG1 (located in cytoplasmic stress granule) [high throughput direct assay: PMID 26777405]
- RPG1 (located in incipient cellular bud site) [direct assay: PMID 11302750]
- RPG1 (part of eukaryotic translation initiation factor 3 complex) [physical interaction: PMID 9660829]
- RPG1 (part of multi-eIF complex) [direct assay: PMID 15838098]